Biosynthesis of Sec on its tRNA
Leishmania donovani Encodes a Functional Selenocysteinyl-tRNA Synthase. Reetika Manhas, et al. J Biol Chem. 2016 Jan 15;291(3):1203-1220. PMC4714209, F1

Biosynthesis of Sec on its tRNA. A, archaeal and eukaryotic pathway. B, bacterial pathway of Sec synthesis (see text for details).

Automatic matches of the figure's words to Homo sapiens gene names (unchecked): PSTK, SEPSECS, MT-TA
